# The Size-tunable Transmembrane Nanopore (ST-NP) Family (TC 1.D.290)

Transporter Classification Database family. Class 1: Channels/Pores; subclass 1.D: Non-Ribosomally Synthesized Channels.

The Size-tunable Transmembrane Nanopore (ST-NP) Family Transmembrane nanopores serve as key elements in molecular transport and single-molecule sensors. They are assembled naturally from multiple monomers in the presence of lipid bilayers. The nanopore size, especially the precise diameter of the inner space, determines its sensing targets and further biological application. Su et al. 2025 introduced a template molecule-aided assembly strategy for constructing size-tunable transmembrane nanopores. Inspired by the barrel-like structure, similar to many transmembrane proteins, cyclodextrin molecules of different sizes are utilized as templates and modulators to assemble the α-helical barreled peptide of polysaccharide transporters (Wza). The functional nanopores assembled by this strategy possess high biological and chemical activity and can be inserted into lipid bilayers, forming stable single channels for single-molecule sensing. After enzyme digestion, the cyclodextrins on protein nanopores can be degraded, and the remaining nontemplate transmembrane protein nanopores can also preserve the integrity of their structure and function. The template molecule-aided assembly strategy employed a simple and convenient method for fully artificially synthesizing transmembrane protein nanopores; the pore size is completely dependent on the size of the template molecule and controllable, ranging from 1.1 to 1.8 nm. Furthermore, by chemically synthesized peptides and modifications, the pore function is easily modulated and does not involve the cumbersome genetic mutations of other biological techniques (Su et al. 2025).